Pathway figure: Patents and clinical trials involving the Wnt signaling pathway
Paper: Wnt Drug Discovery: Weaving Through the Screens, Patents and Clinical Trials. Benjamin Lu, et al. Cancers (Basel). 2016 Sep;8(9):82. PMC5040984, F1
Text mining of the figure suggests these Homo sapiens genes: LGR5, APC, TNKS, CTNNB1

Caption: Patents and clinical trials involving the Wnt signaling pathway. Only the components of the Wnt pathway relevant to the patent or clinical trial searches are shown. Patents refer to novel compounds, peptides or proteins that modulate some aspect of the Wnt pathway. Red and green hued Wnt signaling components refer to the endogenous function of the protein as an inhibitor or activator of Wnt signaling, respectively. Grey transparent circles identify the space related to the percentage of patents or clinical trials occupying that space: Extracellular domain, cytoplasmic domain, nuclear domain or Wnt secretion domain. Percentages are relative to the total number of P/PA identified (103) or the number of clinical trials (34). See for details on the enhancers and inhibitors in the different compartments. For the clinical trials, there are two unspecified targets and two that are targeting the epigenome, which together account for 11% of all clinical trials. Note that an absence of patent information for the Secretion and Nuclear domains does not mean there are no patents in these domains, just that they were not recovered from this search.
